MNXR134747: S-adenosyl-L-methionine:kaempferol 4'-O-methyltransferase

Reaction: luteolin (MNXM1086) + S-adenosyl-L-methionine (MNXM1363767) = S-adenosyl-L-homocysteine (MNXM1102167) + H(+) (MNXM1) + kaempferide (MNXM4628)
Mass and charge balanced.
EC numbers: 2.1.1.155 (kaempferol 4'-O-methyltransferase)

The same reaction in each source database:
- ModelSEED rxn04622 (S-adenosyl-L-methionine:kaempferol 4'-O-methyltransferase; F 4'-OMT; R06807; S-adenosyl-L-methionine:flavonoid 4'-O-methyltransferase; kaempferol 4'-O-methyltransferase): S-Adenosyl-L-methionine + Luteolin = S-Adenosyl-homocysteine + H+ + Kaempferide
